Pathway figure: Frizzled homolog proteins, microRNAs and Wnt Signaling in Cancer
Paper: Frizzled homolog proteins, microRNAs and Wnt Signaling in Cancer. Koji Ueno, et al. Int J Cancer. ;132(8):1731-1740. PMC3940357, F1
Candidate Homo sapiens genes, from OCR of the figure and alias matching: CTNNB1, WIF1, LRP6, LRP5, ROR2, RYK, RHO, APC, NLK

Caption: A. Regulation of Wnt signaling pathway in normal cells. Beta-catenin is usually phosphorylated and degradated by a multiprotein complex composed of APC, GSK3, CK1 and AXIN.B. Wnt/beta-catenin pathway. Wnt ligands bind to the complex compromised of FZD/LRP/ROR/RYK, resulting in the constitutive stabilization of beta-catenin. The beta-catenin associates with TCF to activate target genes.C. Wnt/Ca2+pathway (non-canonical pathway). Wnt activates intracellular Ca2+signaling as well as Ca2+-dependent protein kinases such as PKC and CaMK II. TAK1 and NLK can interfere with TCF/beta-catenin signaling.D. Wnt/JNK pathway (non-canonical pathway). Receptor stimulation activates DVL, which in turn activates the Rho family of GTPases. Rho stimulates c-Jun expression through phosphorylation of c-Jun by ROCK.
